Olfr524 (MGI:MGI:3030358)
GO-CAM causal activity model. Organism: Mus musculus.

Annotated activities:
- Or6b13 acts causally upstream of or within G protein-coupled receptor signaling pathway [sequence alignment: PMID 14611657]
- Or6b13 acts causally upstream of or within sensory perception of smell [sequence alignment: PMID 14611657]
- Or6b13 has olfactory receptor activity [sequence alignment: PMID 14611657]
Other statements:
- Or6b13 (located in membrane) [sequence alignment: PMID 14611657]